ATP6V1A: innate immunity interactions
Curated in InnateDB. Organism: Homo sapiens.

- ATP6V1A interacts with Stat3 (physical association). pull down, epithelial cell, embryonic kidney cell line, PMID 24013128